Isopentenyl diphosphate biosynthesis via DXP pathway in Streptomyces avermitilis (strain ATCC 31267 / DSM 46492 / JCM 5070 / NBRC 14893 / NCIMB 12804 / NRRL 8165 / MA-4680)

Class: Isoprenoid biosynthesis

Sub-pathway: isopentenyl diphosphate from 1-deoxy-D-xylulose 5-phosphate
Step 1 of 6: 1-deoxy-D-xylulose 5-phosphate reductoisomerase, gene dxr (SAV_2563), UniProt Q82K41, EC 1.1.1.267
  1-deoxy-D-xylulose 5-phosphate + NADPH + H(+) => 2-C-methyl-D-erythritol 4-phosphate + NADP(+) [RHEA:13717]
  Cofactors: Mg(2+), Mn(2+)
  Function: Catalyzes the NADPH-dependent rearrangement and reduction of 1-deoxy-D-xylulose-5-phosphate (DXP) to 2-C-methyl-D-erythritol 4-phosphate (MEP).
  Evidence for the pathway: by sequence model
Step 2 of 6: 2-C-methyl-D-erythritol 4-phosphate cytidylyltransferase, gene ispD (SAV_3969), UniProt Q82GC8, EC 2.7.7.60
  2-C-methyl-D-erythritol 4-phosphate + CTP + H(+) = 4-CDP-2-C-methyl-D-erythritol + diphosphate [RHEA:13429]
  Evidence for the pathway: by sequence model
Step 3 of 6: 4-diphosphocytidyl-2-C-methyl-D-erythritol kinase, gene ispE (SAV_3586), UniProt Q820G3, EC 2.7.1.148
  4-CDP-2-C-methyl-D-erythritol + ATP = 4-CDP-2-C-methyl-D-erythritol 2-phosphate + ADP + H(+) [RHEA:18437]
  Evidence for the pathway: by sequence model
Step 4 of 6: 2-C-methyl-D-erythritol 2,4-cyclodiphosphate synthase, gene ispF (SAV_3968), UniProt Q82GC9, EC 4.6.1.12
  4-CDP-2-C-methyl-D-erythritol 2-phosphate = 2-C-methyl-D-erythritol 2,4-cyclic diphosphate + CMP [RHEA:23864]
  Cofactors: a divalent metal cation
  Function: Involved in the biosynthesis of isopentenyl diphosphate (IPP) and dimethylallyl diphosphate (DMAPP), two major building blocks of isoprenoid compounds. Catalyzes the conversion of 4-diphosphocytidyl-2-C-methyl-D-erythritol 2-phosphate (CDP-ME2P) to 2-C-methyl-D-erythritol 2,4-cyclodiphosphate (ME-CPP) with a corresponding release of cytidine 5-monophosphate (CMP).
  Evidence for the pathway: by sequence model
Step 5 of 6: 4-hydroxy-3-methylbut-2-en-1-yl diphosphate synthase (flavodoxin) 1, gene ispG1 (SAV_2561), UniProt Q82K43, EC 1.17.7.3
  (2E)-4-hydroxy-3-methylbut-2-enyl diphosphate + oxidized [flavodoxin] + H2O + 2 H(+) = 2-C-methyl-D-erythritol 2,4-cyclic diphosphate + reduced [flavodoxin] [RHEA:43604]
  Cofactors: [4Fe-4S] cluster
  Evidence for the pathway: by sequence model
Step 5 of 6: 4-hydroxy-3-methylbut-2-en-1-yl diphosphate synthase (flavodoxin) 2, gene ispG2 (SAV_1647), UniProt Q82ML3, EC 1.17.7.3
  (2E)-4-hydroxy-3-methylbut-2-enyl diphosphate + oxidized [flavodoxin] + H2O + 2 H(+) = 2-C-methyl-D-erythritol 2,4-cyclic diphosphate + reduced [flavodoxin] [RHEA:43604]
  Cofactors: [4Fe-4S] cluster
  Evidence for the pathway: by sequence model
Step 6 of 6: 4-hydroxy-3-methylbut-2-enyl diphosphate reductase, gene ispH (SAV_3210), UniProt Q82IE8, EC 1.17.7.4
  isopentenyl diphosphate + 2 oxidized [2Fe-2S]-[ferredoxin] + H2O = (2E)-4-hydroxy-3-methylbut-2-enyl diphosphate + 2 reduced [2Fe-2S]-[ferredoxin] + 2 H(+) [RHEA:24488]
  dimethylallyl diphosphate + 2 oxidized [2Fe-2S]-[ferredoxin] + H2O = (2E)-4-hydroxy-3-methylbut-2-enyl diphosphate + 2 reduced [2Fe-2S]-[ferredoxin] + 2 H(+) [RHEA:24825]
  Cofactors: [4Fe-4S] cluster
  Evidence for the pathway: by sequence model
